# XPO1
Type: protein
Organism: Homo sapiens
Identifier: O14980
Protein name: Exportin-1

Curated causal relations that act on it:
RAN (GTP-binding nuclear protein Ran) up-regulates the activity of XPO1 by binding.
  Evidence (PMID 31075303; Ran ID inferred from sequence: KRHLTGEFEKKYVATLGVEV): The nuclear export by CRM1 requires an interaction with the small GTPase Ras-related nuclear antigen (Ran), which cycles between GTP- and GDP-bound states. The binding of Ran GTP to CRM1 in the nucleus increases the affinity of CRM1 for cargo proteins

STK38 (Serine/threonine-protein kinase 38) up-regulates the activity of XPO1 by phosphorylation at Ser1055 (EKHKRQMsVPGIFNP).
  Evidence (PMID 31544310; Homo sapiens, HeLa cell): We further uncover that STK38 modulates XPO1 export activity by phosphorylating XPO1 on serine 1055, thus regulating its own nuclear exit.

Selinexor (chemical) down-regulates the activity of XPO1 by chemical inhibition.
  Evidence (PMID 30510142; Homo sapiens): Selinexor (KPT-330) is a first-in-class selective inhibitor of nuclear export (C17H11F6N7O; see ref. 4; for its chemical structure). The drug binds and inhibits exportin XPO-1 that mediates nuclear export of proteins and mRNAs.

Verdinexor (chemical) down-regulates XPO1 by chemical inhibition.
  Evidence (PMID 30541831; Homo sapiens): We show that KPT-335 inhibits XPO1-mediated nuclear export, leading to nuclear accumulation of RSV M protein and a reduction inRSV titers.